beta-apo-10'-carotenal (cpd23843) in ModelSEED biochemistry

formula C27H36O, charge 0, mass 376.0; SMILES CC1=C(/C=C/C(C)=C/C=C/C(C)=C/C=C/C=C(C)/C=C/C=O)C(C)(C)CCC1; InChIKey PJEHRCCPERVGEC-FLHUAPOTSA-N

Synonyms: 10'-Apo-beta,psi-carotenal; 10'-apo-beta-caroten-10'-al; all-trans-10'-Apo-beta-carotenal; all-trans-10'-apo-beta-carotenal

KEGG C20695; MetaCyc CPD-13368; ChEBI 53153

Formed in:
- O2 + beta-Carotene => beta-Ionone + beta-apo-10'-carotenal (rxn21095, EC 1.13.11.71, 1.14.99.-)
- O2 + beta-Cryptoxanthin => beta-apo-10'-carotenal + 3-hydroxy-9-apo-beta-caroten-9-one (rxn56527)
Consumed in:
- O2 + beta-apo-10'-carotenal => 13'-apo-beta-carotenone + (2E,4E,6E)-4-methylocta-2,4,6-trienedial (rxn22862, EC 1.13.11.70)
- O2 + beta-apo-10'-carotenal => beta-Ionone + 4,9-dimethyldodeca-2,4,6,8,10-pentaene-1,12-dial (rxn43144)